A drug group

Class
* Antibacterial
* DG01966  Antitubercular
* Metabolizing enzyme substrate
* DG01633  CYP3A/CYP3A4 substrate
* DG02913  CYP3A4 substrate

The drug group described above: Bedaquiline
KEGG drug group DG00644

Members
* D09872  Bedaquiline (USAN/INN)
* D09873  Bedaquiline fumarate (JAN/USAN)  <JP/US>

Comment
* ATC code: J04AK05
